Relations of Homo sapiens TNFAIP8L3 in Comparative Toxicogenomics Database, through Pathway Commons
Gene-to-gene relations here were derived automatically, often by joining two papers through a shared chemical. They need not mean that one gene acts on the other.

TNFAIP8L3 is affected by Arsenic [PMID 32525701]; CGP 52608 [PMID 28238834]; N(alpha)-methyl-L-tryptophan [PMID 31054353]; S-(1,2-dichlorovinyl)-L-cysteine [PMID 35811015]; aflatoxin B1 [PMID 22100608, 27153756]; benzo[a]pyrene [PMID 20064835, 27901495, 32234424, 32417428]; benzo[e]pyrene [PMID 30157460]; bisphenol A [PMID 27685785, 30248606, 32156529]; butan-1-ol [PMID 29432896]; cadmium dichloride [PMID 21457566]; calcitriol [PMID 16002434]; cobalt dichloride [PMID 19320972]; doxorubicin [PMID 29803840]; ethanol [PMID 29432896]; isobutanol [PMID 29432896]; lipopolysaccharide [PMID 35811015]; malathion [PMID 37047231]; methapyrilene [PMID 30157460]; pentachlorophenol [PMID 35550411]; potassium chromate [PMID 22714537]; silicon dioxide [PMID 25895662]; temozolomide [PMID 31758290]; urethane [PMID 28818685].
TNFAIP8L3 is in a complex with RORA.